# SERPINE1
Type: protein
Organism: Homo sapiens
Identifier: P05121
Protein name: Plasminogen activator inhibitor 1

Curated causal relations that act on it:
- CLOCK/BMAL1 (complex: ARNTL, CLOCK) increases the expression of SERPINE1 by transcriptional regulation.
  Evidence (PMID 22198637; Homo sapiens, colorectal cancer cell): Both CLOCK:ARNTL and CLOCK:ARNTL2 heterodimers powerfully activate the promoter of the PAI-1 gene, officially called SERPINE1 and located on the seventh chromosome (7q21.3-q22), underlying the circadian variation in circulating PAI-1
- CLOCK/BMAL2 (complex: CLOCK, ARNTL2) increases the expression of SERPINE1 by transcriptional regulation.
  Evidence (PMID 22198637; Homo sapiens, colorectal cancer cell): Both CLOCK:ARNTL and CLOCK:ARNTL2 heterodimers powerfully activate the promoter of the PAI-1 gene, officially called SERPINE1 and located on the seventh chromosome (7q21.3-q22), underlying the circadian variation in circulating PAI-1
- N (Nucleoprotein, Severe acute respiratory syndrome-related coronavirus) increases the expression of SERPINE1 by transcriptional regulation (indirect).
  Evidence (PMID 18055455; Homo sapiens): In this study, we demonstrate that SARS-associated coronavirus (SARS-CoV) nucleocapsid (N) protein potentiates transforming growth factor-beta (TGF-beta)-induced expression of plasminogen activator inhibitor-1 but attenuates Smad3/Smad4-mediated apoptosis of human peripheral lung epithelial HPL1 cells.
- SMAD3/SMAD4 (complex: SMAD3, SMAD4) increases the expression of SERPINE1 by transcriptional regulation (indirect).
  Evidence (PMID 9606191; Homo sapiens): Here we report the identification of smad3/smad4 binding sequences, termed caga boxes, within the promoter of the human pai-1 gene.
- SNAI1 (Zinc finger protein SNAI1) increases the expression of SERPINE1 by transcriptional regulation (indirect).
  Evidence (PMID 19055748; Homo sapiens): We demonstrated by both cDNA microarrays and real-time quantitative RT-PCR that the functional blockade of SNAI1 induces a significant decrease of PAI-1 and uPA transcripts.
- TGFBR1 (TGF-beta receptor type-1) increases the expression of SERPINE1 by transcriptional regulation (indirect).
  Evidence (PMID 28520219; Homo sapiens): The transforming growth factor-β pathway is the major driver of fibrotic response. Plasminogen activator inhibitor-1 (PAI-1) is a crucial downstream target of this pathway. Transforming growth factor-β positively regulates PAI-1 gene expression via two main pathways including Smad-mediated canonical and non-canonical pathways.
- miR-642a-3p (microRNA) destabilizes SERPINE1 by post transcriptional regulation.
  Evidence (PMID 39544420; Homo sapiens, HEK-293T cell): CAF-derived miR-642a-3p supports migration, invasion, and EMT of hepatocellular carcinoma cells by targeting SERPINE1
- SRF (Serum response factor) represses the expression of SERPINE1 by transcriptional regulation (indirect).
  Evidence (PMID 15514113; Homo sapiens, lung fibroblast cell line): We previously demonstrated that serum response factor (SRF), a critical smooth muscle transcription factor, is highly expressed in LAM cells. Here we show that a high SRF level alters the plasminogen (Plg) system. Specifically, overexpression of SRF in human lung fibroblasts upregulated urokinase-type plasminogen activator (uPA) and its substrate Plg, whereas it downregulated plasminogen activator inhibitor (PAI)-1.